Text mining of the figure suggests these Homo sapiens genes: ATF6, EIF2A, TRAF2, XBP1, ATF4

Caption: Mechanism of the unfolded protein response. EnR stress initiates an adaptive signaling cascade to counteract the regulatory effects induced by unfolded or misfolded proteins within the endoplasmic reticulum, a process termed UPR. Under normal conditions, the molecular chaperone GRP78 binds to three UPR sensors (IRE1α, ATF6, and PERK), impeding their activation, while GRP78 is sequestered by unfolded or misfolded proteins, leading to the activation of UPR. IRE1α degrades a specific subset of EnR stress‐responsive mRNAs through a process known as regulated IRE1‐dependent decay (RIDD) and induces unconventional splicing of XBP1 mRNA (XBP1u) to generate spliced XBP1 (XBP1s), a transcription factor that crucially upregulates folding capacity and endoplasmic reticulum‐associated degradation. Furthermore, under overloaded EnR stress, IRE1α activates the JNK pathway via binding TRAF2, XBP1s triggers the NF‐κB pathway, and both pathways could induce apoptosis. ATF6 (ATF6p90) translocated to the Golgi apparatus, where it is cleaved by S1P and S2P to form an ATF6 fragment (ATF6p50) trafficked to the nucleus to upregulate folding capacity and XBP1's transcription, while upregulating CHOP's transcription when EnR stress persists. PERK phosphorylates eIF2α to attenuate protein translation and concomitantly upregulates ATF4, which facilitates the expression of GADD34 and CHOP, coordinating the release of EnR stress to maintain endoplasmic reticulum homeostasis. ATF4, activating transcription factor 4; EnR, endoplasmic reticulum; GADD34, growth arrest and DNA damage‐inducible 34; JNK, c‐Jun N‐terminal kinase; PERK, protein kinase RNA‐like endoplasmic reticulum kinase; TRAF2, tumor necrosis factor receptor‐associated factor 2; UPR, unfolded protein response
Paper: The role of UPR‐related long noncoding RNAs in development of endocrine resistance in breast cancer. Wen Liu, et al. Int J Cancer. 2025 Aug 01;157(12). PMC12541571, F2
Pathway figure: The unfolded protein response
